Pathway figure: Differential expression of genes involved in MAPK signaling pathway in mouse ovaries
Paper: PMC4411413
Candidate Homo sapiens genes, from OCR of the figure and alias matching: TMEM37, DUSP1, PRKACA, MAPT, DUSP10, RASGRP1, RAP1A, BDNF, PRKCH, BRAF, SRF, EGF, GRB2, NRAS, PPP3CC, RASA1, GNA12, FLNA, JUN, JUN-DT, PAK1, PPM1A, CASP2, ELK1, MAP3K12, AK2, CASP1, GCK, FAS, DAXX, MAX, TAB1, HEPH, ECSIT, GADD45A, IK, OGN, SET
